Type: protein
Organism: Homo sapiens

Curated causal relations that act on it:
- UHRF1 (E3 ubiquitin-protein ligase UHRF1) down-regulates the activity of [this protein] by ubiquitination.
  Evidence (PMID 26727879; Homo sapiens): In our study, we found the UHRF1 is sufficient to suppress RIF1 accumulation at DSBs in S phase and CtIP functions as a negative regulator of RIF1 only in G2 phase (XREF_FIG; XREF_SUPPLEMENTARY). UHRF1 ubiquitinates RIF1.

Regulated entity: LRIF1
Identifier: Q5T3J3
Protein name: Ligand-dependent nuclear receptor-interacting factor 1